Epn1 (MGI:MGI:1333763)
GO-CAM causal activity model. Organism: Mus musculus.

Annotated activities:
- Epn1 acts causally upstream of or within embryonic organ development [genetic interaction: PMID 19666558]
- Epn1 acts causally upstream of or within female pregnancy [genetic interaction: PMID 19666558]
- Epn1 acts causally upstream of or within in utero embryonic development [genetic interaction: PMID 19666558]
- Epn1 acts causally upstream of or within Notch signaling pathway [genetic interaction: PMID 19666558]